Organism: Homo sapiens

Components:
1. ACTL6B (Actin-like protein 6B, UniProt O94805)
2. SMARCA2 (SWI/SNF-related matrix-associated actin-dependent regulator of chromatin subfamily A member 2, UniProt P51531)
3. ACTB (Actin, cytoplasmic 1, UniProt P60709)
4. SMARCB1 (SWI/SNF-related matrix-associated actin-dependent regulator of chromatin subfamily B member 1, UniProt Q12824)
5. SMARCD3 (SWI/SNF-related matrix-associated actin-dependent regulator of chromatin subfamily D member 3, UniProt Q6STE5)
6. ARID1B (AT-rich interactive domain-containing protein 1B, UniProt Q8NFD5)
7. SMARCC2 (SWI/SNF complex subunit SMARCC2, UniProt Q8TAQ2)
8. DPF3 (Zinc finger protein DPF3, UniProt Q92784)
9. SMARCC1 (SWI/SNF complex subunit SMARCC1, UniProt Q92922)
10. SMARCD2 (SWI/SNF-related matrix-associated actin-dependent regulator of chromatin subfamily D member 2, UniProt Q92925)
11. SMARCE1 (SWI/SNF-related matrix-associated actin-dependent regulator of chromatin subfamily E member 1, UniProt Q969G3)
12. SMARCD1 (SWI/SNF-related matrix-associated actin-dependent regulator of chromatin subfamily D member 1, UniProt Q96GM5)

Disease: Coffin-Siris syndrome (CSS) [MONDO:0015452]: a rare congenital multi-systemic genetic disorder characterized by aplasia or hypoplasia of the distal phalanx or nail of the fifth digit, developmental delay, intellectual disability, coarse facial features, and other variable clinical manifestations.; Intellectual disability-sparse hair-brachydactyly syndrome [MONDO:0011053]: a very rare condition of unknown etiology consisting of short stature, hypotrichosis, brachydactyly with cone-shaped epiphyses, epilepsy and severe mental delay. After the initial delineation of this syndrome by Nicolaides and Baraitser in 1993, only five more patients were published in the literature up to now.; Cancer [MONDO:0004992]: a variety of mutations in several subunits can cause a wide range of cancers. Mutations in the BGM homologue BRG1 (P51532) are particularly linked to tumorigenesis.
EC: 3.6.4
PDB structures: 5gjk
Evidence: biological system reconstruction evidence based on inference from background scientific knowledge used in manual assertion (ECO:0005547)
References: PMID 11790558, PMID 18809673, PMID 23644491, PMID 11073988, PMID 9843504, PMID 28408647, PMID 10884406, PMID 9845365, PMID 12620226, PMID 28695822

Complex: Muscle cell-specific SWI/SNF ATP-dependent chromatin remodeling complex, ACTL6B-ARID1B-SMARCA2 variant
Complex Portal accession: CPX-1227
Also called: muscle cell-specific SWI/SNF ATP-dependent chromatin remodelling complex; muscle cell-specific mammalian SWI/SNF complex; muscle cell-specific SWI/SNF ATP-dependent chromatin remodeling complex; muscle cell-specific BAF ATP-dependent chromatin remodelling complex; muscle cell-specific Brahma complex; muscle cell-specific SWI/SNF complex; muscle cell-specific SWItch/Sucrose Non-Fermentable complex; muscle cell-specific BAF complex; muscle cell-specific BRG1-associated factors complex; muscle cell-specific BRM-associated factors complex; muscle cell-specific mSWI/SNF complex

An ATP-dependent chromatin remodeling complex which is recruited to promoters and enhancers of target genes in muscle cells and alters chromatin structure. The precise process is undefined but the complex appears to reduce the superhelicity of the promoter region DNA around nucleosomes and may produce short DNA loops that are detached from the the nucleosomes, enabling access to the promoter region for a range of transcription factors and the pre-initiation complex (PIC). The complex also plays a role in double-strand break and nucleotide excision repair mechanisms and in the decatenation of newly replicated sister chromatids, a requirement for proper chromosome segregation during mitosis. Also targeted to chromatin by phosphatidylinositol-4,5-bisphosphate which promotes the complex binding to actin filaments. The complex additionally interacts with a range of nuclear receptors and the vitamin D receptor (VDR, P11473) via SMARCD subunits. SWI/SNF complexes containing DPF3 are specific to muscle cells where they play an essential role in the development of heart and skeletal muscle cells. Also found in brown adipocytes where they regulate gene-expression of brown fat-selective genes. Acts as transcriptional repressor of neuronal genes in non-neuronal cells by interacting with the REST repressor complex and histone deacetylases (HDACs). In this variant of the complex transcriptional activation is probably driven by the presence of the ARID1B subunit. Removes Polycomb repressive complex 1 and 2 (PRC1 & PRC2) resulting in promoter activation via deubiquitination of H2AK119 and demethylation of H3K27. Activates, among others, transcription of oestrogen-responsive genes, glucocorticoid receptor-dependent genes and genes activating the Notch-signalling pathway. The SWI/SNF complexes have been reported as consisting of 8 to 14 subunits. It is likely that the two ATPases, SMARCA2/BRM (this complex) and SMARCA4/BRG1 (CPX-1228) do not co-occur in the same complex. SMARCD1 (BAF60A) and SMARCD2 (BAF60B) also may not co-occur. The following proteins may be associated with SWI/SNF (BAF) complex variants, with one or more from each family present in any given complex: DPF2/BAF45D (Q92785), BRD9 (Q9H8M2), SS18 (Q15532), BCL11A (Q9H165), BCL11B (Q9C0K0), BCL7A (Q4VC05), BCL7B (Q9BQE9), BCL7C (Q8WUZ0). Mutations in several subunits affect tissue and developmental processes such as nervous system and cardiac development and maintenance of pluripotency resulting in tumorigenesis or the development of intellectual disorders.

Properties: MW approximately 2 MDa. May contain 2 instances of each subunit as calculated total MW for all subunits is approximately 1 MDa. While the complex is recruited to chromatin by lineage-specific transcription factors it also binds directly to the DNA via several of its subunits, such as ARID1B, SMARCB1 and SMARCE1. SMARCE1 also has DNA binding-bending activity. DPF3 specifically binds acetylated histones 3 and 4: H3K14ac, H3K9ac, H4K5ac, h4K8ac, H4K12ac and H4K16ac.

Gene Ontology: regulation of G1/S transition of mitotic cell cycle (GO:2000045); positive regulation of double-strand break repair (GO:2000781); regulation of nucleotide-excision repair (GO:2000819); brahma complex (GO:0035060); chromatin remodeling (GO:0006338); double-stranded DNA binding (GO:0003690); ATPase activity (GO:0016887); chromatin (GO:0000785); regulation of mitotic metaphase/anaphase transition (GO:0030071); ATP binding (GO:0005524); DNA binding, bending (GO:0008301); phosphatidylinositol-4,5-bisphosphate binding (GO:0005546); positive regulation of cell differentiation (GO:0045597); regulation of transcription from RNA polymerase II promoter (GO:0006357); regulation of G0 to G1 transition (GO:0070316); positive regulation of myoblast differentiation (GO:0045663); ATPase-dependent chromatin remodeler activity (GO:0140658)